ERG28 (chromosome 14 open reading frame 1)
Signalling relations curated in SPIKE. Organism: Homo sapiens.

Interacts with: POLR2C (IP) [PMID 16169070]; POLE2 (IP) [PMID 16169070]; SERPINB9 (IP) [PMID 16169070]; CELF3 (IP) [PMID 16169070, 16713569]; ZNF24 (IP) [PMID 16169070]; FCGR2B (IP) [PMID 16169070]; FXR1 (IP) [PMID 16169070]; TFG (IP) [PMID 16169070]; POLR3F (IP) [PMID 16169070]; FAS (IP) [PMID 16169070]; HMGB1 (IP) [PMID 16169070]; CDC42 (IP) [PMID 16169070]; DYNLL1 (IP) [PMID 16169070]; PAFAH1B3 (IP) [PMID 16169070]; PFN1 (IP) [PMID 16169070]; COXFA4L2 (Y2H) [PMID 16169070]; IKBKE (Y2H) [PMID 17145710]; HYLS1 (Y2H) [PMID 16169070, 17145710]; TK1 (IP) [PMID 16169070]; NSF (IP) [PMID 16169070]; HNRNPUL1 (IP) [PMID 16169070]; BTBD2 (IP) [PMID 16169070]; BAIAP2 (IP) [PMID 16169070, 16713569]; KLHL20 (IP) [PMID 16169070]; NAT9 (IP) [PMID 16169070]
Interacts with: SULT1E1 (IP) [PMID 16169070]; PHYHIP (IP) [PMID 16169070]; SNRPB (IP) [PMID 16169070]; SNRPG (IP) [PMID 16169070]; LSM2 (IP) [PMID 16169070]; HSPE1 (IP) [PMID 16169070]; SAT1 (IP) [PMID 16169070]; CCL18 (IP) [PMID 16169070]; HNRNPH3 (IP) [PMID 16169070]; MPHOSPH6 (IP) [PMID 16169070]; MRPL38 (IP) [PMID 16169070]; COX17 (IP) [PMID 16169070]; PQBP1 (IP) [PMID 16169070, 16713569]; CREB1 (IP) [PMID 16169070]; CSTF2 (IP) [PMID 16169070, 16713569]; ALDH2 (IP) [PMID 16169070]; MRPS12 (IP) [PMID 16169070]; S100A8 (IP) [PMID 16169070]; SEPHS1 (IP) [PMID 16169070]; CRADD (IP) [PMID 16169070]; PEX2 (IP) [PMID 16169070]; RAB27A (IP) [PMID 16169070]; PCDHA4 (IP) [PMID 16169070]; ZFP64 (IP) [PMID 16169070]; CDK5RAP2 (IP) [PMID 16169070]
Interacts with: PPP1R8 (IP) [PMID 16169070]